Kinetic measurements of one enzymatic reaction
Plasmodium falciparum: ferredoxin---NADP+ reductase (EC 1.18.1.2), FNR (C6KT68). Source: Plasmodium falciparum ferredoxin-NADP+ reductase His286 plays a dual role in NADP(H) binding and catalysis (PMID 19736991).
  forward direction

Reaction: NADP+ + PfFNR <-> Enzyme-NADP+ complex (SABIO-RK)